Organism: Homo sapiens
Source: DisGeNet, disease

Members (19):
- ABCG5, AHR, ANGPTL4, APOB, APOE, ATP7B, CETP, DNAH11, HP, KLF14, LDLR, LEPR, LPL, MACO1, NEIL1, PLTP, PPARA, PPARG, VNN1

Category: Dyslipoproteinemias